MNXR114779: bacteriochlorophyllide-c:S-adenosyl-L-methionine oxidoreductase (C-7(1)-hydroxylating)

Reaction: 5'-deoxyadenosine (MNXM1103313) + 7-(Hydroxymethyl)bacteriochlorophyllide c (MNXM166659) + H(+) (MNXM1) + L-methionine (MNXM738804) = S-adenosyl-L-methionine (MNXM1363767) + Bacteriochlorophyllide c (MNXM726550) + H2O (WATER)
Mass and charge balanced.
Compounds:
- 5'-deoxyadenosine (MNXM1103313; chebi:17319), C10H13N5O3, charge 0, SMILES C[C@H]1O[C@@H](N2C=NC3=C2N=CN=C3N)[C@H](O)[C@@H]1O
- 7-(Hydroxymethyl)bacteriochlorophyllide c (MNXM166659; keggC:C21407), C31H28MgN4O5*2, charge 0, SMILES [*]C1=C(CO)/C2=C/C3=C(C(C)O)C(C)=C4/C(C)=C5\N=C(C6=C7C(=C([*])/C(=C/C1=N2)N7[Mg]N34)C(=O)C6)[C@@H](CCC(=O)O)[C@@H]5C
- H(+) (MNXM1; mnx:PROTON), H, charge 1, SMILES [H+]
- L-methionine (MNXM738804; chebi:57844), C5H11NO2S, charge 0, SMILES CSCC[C@H]([NH3+])C(=O)[O-]
- S-adenosyl-L-methionine (MNXM1363767; chebi:59789), C15H23N6O5S, charge 1, SMILES C[S+](CC[C@H]([NH3+])C(=O)[O-])C[C@H]1O[C@@H](N2C=NC3=C2N=CN=C3N)[C@H](O)[C@@H]1O
- Bacteriochlorophyllide c (MNXM726550; keggC:C18161), C31H28MgN4O4*2, charge 0, SMILES [*]C1=C(C)/C2=C/C3=C(C(C)O)C(C)=C4/C(C)=C5\N=C(C6=C7C(=C([*])/C(=C/C1=N2)N7[Mg]N34)C(=O)C6)[C@@H](CCC(=O)O)[C@@H]5C
- H2O (WATER; mnx:WATER), H2O, charge 0, SMILES [H]O[H]
EC numbers: 1.17.98.2 (bacteriochlorophyllide c C-7(1)-hydroxylase)

The same reaction in each source database:
- KEGG R11484 (bacteriochlorophyllide-c:S-adenosyl-L-methionine oxidoreductase (C-7(1)-hydroxylating)): S-Adenosyl-L-methionine + Bacteriochlorophyllide c + H2O <=> 7-(Hydroxymethyl)bacteriochlorophyllide c + 5'-Deoxyadenosine + L-Methionine
